# hydroxy polyunsaturated fatty acid

SwissLipids class SLM:000782315.
Parent class: Hydroxy fatty acids
Formula: CHO3R
SMILES: O*C([O-])=O
ChEBI: CHEBI:131871
Lipid structures in the class: 1